EC 2.4.1.377: dTDP-Rha:alpha-D-Gal-diphosphoundecaprenol alpha-1,3-rhamnosyltransferase (BRENDA)
Reaction: dTDP-beta-L-rhamnose + alpha-D-galactosyl-diphospho-ditrans,octacis-undecaprenol = dTDP + alpha-L-Rha-(1->3)-alpha-D-Gal-PP-Und
Class: Transferases > Glycosyltransferases > Hexosyltransferases
Synonyms: rfbN, wbaN
MetaCyc pathways: Porphyromonas gingivalis O-LPS antigen biosynthesis; Salmonella enterica serotype O:2 O antigen biosynthesis; Salmonella enterica serotype O:3,10 O antigen biosynthesis; Salmonella enterica serotype O:4 O antigen biosynthesis (group B1); Salmonella enterica serotype O:9 O antigen biosynthesis; Salmonella enterica serotype O:9,46 O antigen biosynthesis; Salmonella enterica serotype O:9,46,27 O antigen biosynthesis

Protein in Salmonella enterica subsp. enterica serovar Typhimurium: rfbN (P26403) [Liu 1993]
Substrates and products in Salmonella enterica subsp. enterica serovar Typhimurium: dTDP-beta-L-rhamnose + alpha-D-galactosyl-diphospho-ditrans,octacis-undecaprenol -> dTDP + alpha-L-Rha-(1->3)-alpha-D-Gal-PP-undecaprenol [Liu 1993]; RfbN adds rhamnose in alpha(1->3) linkage to Gal-PP-undecaprenol [Liu 1993]
Function in Salmonella enterica subsp. enterica serovar Typhimurium: physiological function (in Salmonella enterica, the O antigens differ in their sugar composition and glycosidic linkages. The genetic determinants of the 0 antigen are located in an Rjb gene cluster, RfbN encodes the rhamnosyltransferase) [Liu 1993]
Localisation in Salmonella enterica subsp. enterica serovar Typhimurium: membrane [Liu 1993]
Names used in Salmonella enterica subsp. enterica serovar Typhimurium: rfbN [Liu 1993]

Protein in Salmonella enterica subsp. enterica serovar Typhimurium ATCC 700720: rfbN (P26403) [Liu 1993]
Substrates and products in Salmonella enterica subsp. enterica serovar Typhimurium ATCC 700720: dTDP-beta-L-rhamnose + alpha-D-galactosyl-diphospho-ditrans,octacis-undecaprenol -> dTDP + alpha-L-Rha-(1->3)-alpha-D-Gal-PP-undecaprenol [Liu 1993]; RfbN adds rhamnose in alpha(1->3) linkage to Gal-PP-undecaprenol [Liu 1993]

References:
[Liu 1993] Liu, D.; Haase, A.; Lindqvist, L.; Lindberg, A.; Reeves, P. Glycosyl transferases of O-antigen biosynthesis in Salmonella enterica Identification and characterization of transferase genes of groups B, C2, and E1 (1993), J. Bacteriol., 175, 3408-3413 .